ATP-dependent DNA helicase PIF1 (gene PIF1, UniProt Q9H611, HMDBP11881, locus 15q22.31); also called PIF1/RRM3 DNA helicase-like protein

Organism: Homo sapiens
EC: 5.6.2.3
Specific function: DNA-dependent ATPase and DNA helicase inhibiting telomerase activity by unwinding DNA/RNA duplex formed by telomerase RNA and telomeric DNA in a 5' to 3' polarity. Negatively regulates telomere length and such inhibition requires its ATPase activity. Tightly cell cycle regulated and expressed in late S/G2 phase.
Domains: Herpes_Helicase (PF02689), PIF1 (PF05970)

Associated metabolites:
Adenosine triphosphate; Water; ADP; Phosphate

Gene Ontology:
Biological process: negative regulation of telomerase activity; regulation of telomere maintenance
Cellular component: nuclear chromosome, telomeric region
Molecular function: telomeric DNA binding; ATP-dependent 5'-3' DNA/RNA helicase activity; single-stranded DNA-dependent ATP-dependent DNA helicase activity; ATP-dependent 5'-3' DNA helicase activity; ATP binding; magnesium ion binding